Type: protein
Organism: Homo sapiens

Targets:
[this protein] is a component of TFIIF (complex). PMID 18218714
[this protein] down-regulates [this protein] by phosphorylation at Thr389, Ser385. PMID 10428810

Regulator: GTF2F1
Identifier: P35269
Protein name: General transcription factor IIF subunit 1